MNXR157243: Fatty acid transport (22:0) (Cytosol to peroxisome; ATP dependent)

Reaction: Docosanoate (C22:0) (MNXM1092600) [side 1] + H(+) (MNXM1) [side 2] + ADP (MNXM40333) [side 2] + phosphate (MNXM9) [side 2] = Docosanoate (C22:0) (MNXM1092600) [side 2] + ATP (MNXM3) [side 2] + H2O (WATER) [side 2]
Mass and charge balanced. Transport between compartments.

The same reaction in each source database:
- BiGG FAC220_tx (Fatty acid transport (22:0) (Cytosol to peroxisome; ATP dependent)): ADP C10H12N5O10P2 [cytosol] + H+ [cytosol] + Phosphate [cytosol] + Docosanoate (C22:0) [peroxisome] = ATP C10H12N5O13P3 [cytosol] + H2O H2O [cytosol] + Docosanoate (C22:0) [cytosol]
